Pathway figure: miR-221/222 as biomarkers and targets for therapeutic intervention on cancer and other diseases: A systematic review
Paper: miR-221/222 as biomarkers and targets for therapeutic intervention on cancer and other diseases: A systematic review. Maria Teresa Di Martino, et al. Mol Ther Nucleic Acids. 2022 Mar 8;27:1191-1224. PMC8891816, F2
Text mining of the figure suggests these Homo sapiens genes: CDK1, CDK2, STAT3, IL6, CDK6, CDK4, MTOR, PTEN
Text mining of the figure suggests these Mus musculus genes: Cdk1, Cdk2, Caf, Stat3, Il6, Mv, Cdk6, Cdk4, Hts, Mtor, Pten, htr

Caption: MiRNA-221 activity in HER2+ and Luminal BC(A) miR-221 targets PI3K-AKT-mTOR pathway in HER2+ BC. When PTEN works correctly, it helps to control the cell cycle, but when it is not functioning at full speed, cells multiply in an uncontrolled way, turning into tumor formations. PTEN inhibits the PI3K-AKT-mTOR pathway downstream of HER2, leading to resistance to various therapies like CDK 4/6 inhibitors. miR-221 facilitates tumor proliferation downregulating PTEN thus inducing EMT. miR-221 downregulates PTEN, thus inducing EMT. (B) miR-221 promotes hormonal resistance in luminal BC. IL6/Stat3 pathway drives the proliferation of CAFs and production of oncomiR-221 MVs. MVs horizontally transfer miR-221. miR-221 promotes conversion of non-CSC (ER high) into therapy-resistant CSC (ER low) by Notch3 upregulation and ER signaling suppression. This leads to CD133hi/ERlo/Notch hi CSCs.
